MNXR133981: lysozyme

Reaction: N-Acetyl-beta-chitotrioside + 4-nitrophenol = p-Nitrophenyl-N-acetyl-beta-chitotrioside + H2O
Not balanced or not checked.
Compounds:
- N-Acetyl-beta-chitotrioside (MNXM168444; sabiorkM:24633)
- 4-nitrophenol (MNXM526; chebi:57917), C6H4NO3, charge -1, SMILES O=[N+]([O-])C1=CC=C([O-])C=C1
- p-Nitrophenyl-N-acetyl-beta-chitotrioside (MNXM168801; sabiorkM:24575)
- H2O (WATER; mnx:WATER), H2O, charge 0, SMILES [H]O[H]
EC numbers: 3.2.1.17 (lysozyme)

The same reaction in each source database:
- SABIO-RK 9769: H2O + p-Nitrophenyl-N-acetyl-beta-chitotrioside = p-Nitrophenol + N-Acetyl-beta-chitotrioside
